Ortholog: ATP-binding cassette, subfamily H
KEGG ortholog K25167
Symbol: ABCH1

Functional classification:
* KEGG Orthology (KO) > Brite Hierarchies > Protein families: signaling and cellular processes > Transporters
* Transporters > ABC transporters, eukaryotic type > Other subfamilies > Other ABC transporters

Genes in model organisms:
* Drosophila melanogaster (fruit fly): snu
* Danio rerio (zebrafish): abch1

Cross-references:
* TC: 3.A.1.105.5 3.A.1.105.10

References:
* Popovic M et al. A novel ABC transporter: the first insight into zebrafish (Danio rerio) ABCH1. Mar Environ Res 69 Suppl:S11-3 (2010) doi:10.1016/j.marenvres.2009.10.016
* Zuber R et al. The ABC transporter Snu and the extracellular protein Snsl cooperate in the formation of the lipid-based inward and outward barrier in the skin of Drosophila. Eur J Cell Biol 97:90-101 (2018) doi:10.1016/j.ejcb.2017.12.003
